Triazolam
organism not stated, Comparative Toxicogenomics Database, MeSH D014229

Interactions in context:
- CYP3A4 protein results in increased metabolism of Triazolam (PMID 10997940)
- Magnesium Chloride affects the reaction [CYP3A4 protein results in increased metabolism of Triazolam] (PMID 10997940)
